CSTPP1 (chromosome 11 open reading frame 49)
Signalling relations curated in SPIKE. Organism: Homo sapiens.

- Interacts with: UBQLN4 (Y2H) [PMID 16713569]